RHEA:18645: homospermidine synthase

Enzyme classification: EC 2.5.1.44, homospermidine synthase
Equation: 2 putrescine = sym-homospermidine + NH4(+)
Left side:
- 2 x putrescine [1,4-butanediammonium]: CHEBI:326268; formula C4H14N2, charge 2; SMILES [NH3+]CCCC[NH3+]
Right side:
- sym-homospermidine [sym-homospermidinium(3+)]: CHEBI:57811; formula C8H24N3, charge 3; SMILES [NH3+]CCCC[NH2+]CCCC[NH3+]
- NH4(+) [ammonium]: CHEBI:28938; formula H4N, charge 1; SMILES [NH4+]
Reaction SMILES (left to right): [NH3+]CCCC[NH3+].[NH3+]CCCC[NH3+]>>[NH3+]CCCC[NH2+]CCCC[NH3+].[H][N+]([H])([H])[H]
Status: approved, chemically balanced.
Gene Ontology function: GO:0047296 homospermidine synthase activity
Cross-references: MetaCyc 2.5.1.44-RXN; KEGG R00018
Comment: Published in: Ober, D., Tholl, D., Martin, W. and Hartmann, T. Homospermidine synthase of Rhodopseudomonas viridis: Substrate specificity and effects of the heterologously expressed enzyme on polyamine metabolism of Escherichia coli. J. Gen. Appl. Microbiol. 42 (1996) 411–419.

Enzymes curated in Swiss-Prot (2 proteins, 2 organisms):
- Blastochloris viridis (Rhodopseudomonas viridis): hss, Homospermidine synthase (O32323)
- Mesorhizobium japonicum (strain LMG 29417 / CECT 9101 / MAFF 303099) (Mesorhizobium loti (strain MAFF 303099)): hss, Homospermidine synthase (Q98H64)

Literature: PMID:26776105, PMID:8407874
